Organism: Pseudomonas aeruginosa PAO1
Location: Cytoplasmic
Specific function: hydrolase activity

Protein: hypothetical protein (PA1597)